RHEA:69855: a 5,6-dihydrouridine in mRNA + NADP(+) = a uridine in mRNA + NADPH + H(+)

Left side:
- a 5,6-dihydrouridine in mRNA: GENERIC:17789; reactive part 5,6-dihydrouridine 5'-phosphate residue (CHEBI:74443)
- NADP(+) [NADP(3−)]: CHEBI:58349; formula C21H25N7O17P3, charge -3; SMILES NC(=O)c1ccc[n+]([C@@H]2O[C@H](COP(=O)([O-])OP(=O)([O-])OC[C@H]3O[C@@H](n4cnc5c(N)ncnc54)[C@H](OP(=O)([O-])[O-])[C@@H]3O)[C@@H](O)[C@H]2O)c1
Right side:
- a uridine in mRNA: GENERIC:14658; reactive part UMP residue (CHEBI:65315)
- NADPH [NADPH(4−)]: CHEBI:57783; formula C21H26N7O17P3, charge -4; SMILES NC(=O)C1=CN([C@@H]2O[C@H](COP(=O)([O-])OP(=O)([O-])OC[C@H]3O[C@@H](n4cnc5c(N)ncnc54)[C@H](OP(=O)([O-])[O-])[C@@H]3O)[C@@H](O)[C@H]2O)C=CC1
- H(+) [hydron]: CHEBI:15378; formula H, charge 1; SMILES [H+]
Reaction SMILES (left to right): *O[C@H]1[C@@H](O)[C@H](N2CCC(=O)NC2=O)O[C@@H]1COP(*)(=O)[O-].NC(=O)C1=CC=C[N+]([C@@H]2O[C@H](COP(=O)([O-])OP(=O)([O-])OC[C@H]3O[C@@H](N4C=NC5=C4N=CN=C5N)[C@H](OP(=O)([O-])[O-])[C@@H]3O)[C@@H](O)[C@H]2O)=C1>>*O[C@H]1[C@@H](O)[C@H](N2C=CC(=O)NC2=O)O[C@@H]1COP(*)(=O)[O-].NC(=O)C1=CN([C@@H]2O[C@H](COP(=O)([O-])OP(=O)([O-])OC[C@H]3O[C@@H](N4C=NC5=C4N=CN=C5N)[C@H](OP(=O)([O-])[O-])[C@@H]3O)[C@@H](O)[C@H]2O)C=CC1.[H+]
Status: approved, chemically balanced.
Gene Ontology function: GO:0106414 mRNA dihydrouridine synthase activity
Specific form of: a 5,6-dihydrouridine in RNA + NADP(+) = a uridine in RNA + NADPH + H(+) (RHEA:69847)

Enzymes curated in Swiss-Prot (47 proteins, 41 organisms):
- Schizosaccharomyces pombe (strain 972 / ATCC 24843) (Fission yeast): dus4, tRNA-dihydrouridine(20a/20b) synthase [NAD(P)+] (O74553; physiological direction right-to-left; experimental; PMID:34798057); dus2, tRNA-dihydrouridine(20) synthase [NAD(P)+] (O74731; physiological direction right-to-left; experimental; PMID:34798057); dus1, tRNA-dihydrouridine(16/17) synthase [NAD(P)(+)] (Q9HGN6; physiological direction right-to-left; experimental; PMID:34798057); dus3, tRNA-dihydrouridine(47) synthase [NAD(P)(+)] (Q9UTH9; physiological direction right-to-left; experimental; PMID:34798057)
- Arabidopsis thaliana (Mouse-ear cress): At4g38890, tRNA-dihydrouridine(47) synthase [NAD(P)(+)]-like (Q9T0J6; physiological direction right-to-left; by similarity)
- Aspergillus clavatus (strain ATCC 1007 / CBS 513.65 / DSM 816 / NCTC 3887 / NRRL 1 / QM 1276 / 107): dus3, tRNA-dihydrouridine(47) synthase [NAD(P)(+)] (A1CNY3; physiological direction right-to-left; by similarity)
- Aspergillus fischeri (strain ATCC 1020 / DSM 3700 / CBS 544.65 / FGSC A1164 / JCM 1740 / NRRL 181 / WB 181) (Neosartorya fischeri): dus3, tRNA-dihydrouridine(47) synthase [NAD(P)(+)] (A1D1U0; physiological direction right-to-left; by similarity)
- Aspergillus fumigatus (strain ATCC MYA-4609 / CBS 101355 / FGSC A1100 / Af293) (Neosartorya fumigata): dus3, tRNA-dihydrouridine(47) synthase [NAD(P)(+)] (Q4WRX4; physiological direction right-to-left; by similarity)
- Aspergillus nidulans (strain FGSC A4 / ATCC 38163 / CBS 112.46 / NRRL 194 / M139) (Emericella nidulans): dus3, tRNA-dihydrouridine(47) synthase [NAD(P)(+)] (Q5BF62; physiological direction right-to-left; by similarity)
- Aspergillus niger (strain ATCC MYA-4892 / CBS 513.88 / FGSC A1513): dus3, tRNA-dihydrouridine(47) synthase [NAD(P)(+)] (A2QAU6; physiological direction right-to-left; by similarity)
- Aspergillus oryzae (strain ATCC 42149 / RIB 40) (Yellow koji mold): dus3, tRNA-dihydrouridine(47) synthase [NAD(P)(+)] (Q2UL89; physiological direction right-to-left; by similarity)
- Aspergillus terreus (strain NIH 2624 / FGSC A1156): dus3, tRNA-dihydrouridine(47) synthase [NAD(P)(+)] (Q0CZL3; physiological direction right-to-left; by similarity)
- Botrytis cinerea (strain B05.10) (Noble rot fungus) (Botryotinia fuckeliana): dus3, tRNA-dihydrouridine(47) synthase [NAD(P)(+)] (A6RMI1; physiological direction right-to-left; by similarity)
- Candida albicans (strain SC5314 / ATCC MYA-2876) (Yeast): DUS3, tRNA-dihydrouridine(47) synthase [NAD(P)(+)] (Q5ALL3; physiological direction right-to-left; by similarity)
- Candida glabrata (strain ATCC 2001 / BCRC 20586 / JCM 3761 / NBRC 0622 / NRRL Y-65 / CBS 138) (Yeast) (Nakaseomyces glabratus): DUS3, tRNA-dihydrouridine(47) synthase [NAD(P)(+)] (Q6FJ14; physiological direction right-to-left; by similarity)
- Chaetomium globosum (strain ATCC 6205 / CBS 148.51 / DSM 1962 / NBRC 6347 / NRRL 1970) (Soil fungus): DUS3, tRNA-dihydrouridine(47) synthase [NAD(P)(+)] (Q2HDP2; physiological direction right-to-left; by similarity)
- Coccidioides immitis (strain RS) (Valley fever fungus): DUS3, tRNA-dihydrouridine(47) synthase [NAD(P)(+)] (Q1E2F4; physiological direction right-to-left; by similarity)
- Coprinopsis cinerea (strain Okayama-7 / 130 / ATCC MYA-4618 / FGSC 9003) (Inky cap fungus) (Hormographiella aspergillata): DUS3, tRNA-dihydrouridine(47) synthase [NAD(P)(+)] (A8NZY7; physiological direction right-to-left; by similarity)
- Cryptococcus deneoformans (strain B-3501A) (Cryptococcus neoformans var. neoformans serotype D): DUS3, tRNA-dihydrouridine(47) synthase [NAD(P)(+)] (P0CN29; physiological direction right-to-left; by similarity)
- Cryptococcus deneoformans (strain JEC21 / ATCC MYA-565) (Cryptococcus neoformans var. neoformans serotype D): DUS3, tRNA-dihydrouridine(47) synthase [NAD(P)(+)] (P0CN28; physiological direction right-to-left; by similarity)
- Debaryomyces hansenii (strain ATCC 36239 / CBS 767 / BCRC 21394 / JCM 1990 / NBRC 0083 / IGC 2968) (Yeast) (Torulaspora hansenii): DUS3, tRNA-dihydrouridine(47) synthase [NAD(P)(+)] (Q6BS64; physiological direction right-to-left; by similarity)
- Dictyostelium discoideum (Social amoeba): dus3l, tRNA-dihydrouridine(47) synthase [NAD(P)(+)]-like (Q54CU9; physiological direction right-to-left; by similarity)
- Eremothecium gossypii (strain ATCC 10895 / CBS 109.51 / FGSC 9923 / NRRL Y-1056) (Yeast) (Ashbya gossypii): DUS3, tRNA-dihydrouridine(47) synthase [NAD(P)(+)] (Q757E3; physiological direction right-to-left; by similarity)
- Histoplasma mississippiense (Darling's disease fungus): DUS3, tRNA-dihydrouridine(47) synthase [NAD(P)(+)] (A6QYC6; physiological direction right-to-left; by similarity)
- Homo sapiens (Human): DUS3L, tRNA-dihydrouridine(47) synthase [NAD(P)(+)]-like (Q96G46; physiological direction right-to-left; by similarity)
- Kluyveromyces lactis (strain ATCC 8585 / CBS 2359 / DSM 70799 / NBRC 1267 / NRRL Y-1140 / WM37) (Yeast) (Candida sphaerica): DUS3, tRNA-dihydrouridine(47) synthase [NAD(P)(+)] (Q6CWM0; physiological direction right-to-left; by similarity)
- Lodderomyces elongisporus (strain ATCC 11503 / CBS 2605 / JCM 1781 / NBRC 1676 / NRRL YB-4239) (Yeast) (Saccharomyces elongisporus): DUS3, tRNA-dihydrouridine(47) synthase [NAD(P)(+)] (A5DTS1; physiological direction right-to-left; by similarity)
- Malassezia globosa (strain ATCC MYA-4612 / CBS 7966) (Dandruff-associated fungus): DUS3, tRNA-dihydrouridine(47) synthase [NAD(P)(+)] (A8PTG4; physiological direction right-to-left; by similarity)
- Meyerozyma guilliermondii (strain ATCC 6260 / CBS 566 / DSM 6381 / JCM 1539 / NBRC 10279 / NRRL Y-324) (Yeast) (Candida guilliermondii): DUS3, tRNA-dihydrouridine(47) synthase [NAD(P)(+)] (A5DBS1; physiological direction right-to-left; by similarity)
- Mus musculus (Mouse): Dus3l, tRNA-dihydrouridine(47) synthase [NAD(P)(+)]-like (Q91XI1; physiological direction right-to-left; by similarity)
- Mycosarcoma maydis (Corn smut fungus) (Ustilago maydis): DUS3, tRNA-dihydrouridine(47) synthase [NAD(P)(+)] (Q4P1U2; physiological direction right-to-left; by similarity)
- Neurospora crassa (strain ATCC 24698 / 74-OR23-1A / CBS 708.71 / DSM 1257 / FGSC 987): dus-3, tRNA-dihydrouridine(47) synthase [NAD(P)(+)] (Q7SG01; physiological direction right-to-left; by similarity)
- Oryza sativa subsp. japonica (Rice): Os04g0117600, tRNA-dihydrouridine(47) synthase [NAD(P)(+)]-like (Q7XT07; physiological direction right-to-left; by similarity)
- Parastagonospora nodorum (strain SN15 / ATCC MYA-4574 / FGSC 10173) (Glume blotch fungus) (Phaeosphaeria nodorum): DUS3, tRNA-dihydrouridine(47) synthase [NAD(P)(+)] (Q0U9D6; physiological direction right-to-left; by similarity)
- Pyricularia oryzae (strain 70-15 / ATCC MYA-4617 / FGSC 8958) (Rice blast fungus) (Magnaporthe oryzae): DUS3, tRNA-dihydrouridine(47) synthase [NAD(P)(+)] (A4RLF4; physiological direction right-to-left; by similarity)
- Rattus norvegicus (Rat): Dus3l, tRNA-dihydrouridine(47) synthase [NAD(P)(+)]-like (Q3KRC5; physiological direction right-to-left; by similarity)
- Saccharomyces cerevisiae (strain ATCC 204508 / S288c) (Baker's yeast): SMM1, tRNA-dihydrouridine(20) synthase [NAD(P)+] (P53720; physiological direction right-to-left; by similarity); DUS1, tRNA-dihydrouridine(16/17) synthase [NAD(P)(+)] (P53759; physiological direction right-to-left; by similarity); DUS3, tRNA-dihydrouridine(47) synthase [NAD(P)(+)] (Q06053; physiological direction right-to-left; by similarity); DUS4, tRNA-dihydrouridine(20a/20b) synthase [NAD(P)+] (Q06063; physiological direction right-to-left; by similarity)
- Saccharomyces cerevisiae (strain YJM789) (Baker's yeast): DUS3, tRNA-dihydrouridine(47) synthase [NAD(P)(+)] (A7A1S5; physiological direction right-to-left; by similarity)
- Scheffersomyces stipitis (strain ATCC 58785 / CBS 6054 / NBRC 10063 / NRRL Y-11545) (Yeast) (Pichia stipitis): DUS3, tRNA-dihydrouridine(47) synthase [NAD(P)(+)] (A3LUK5; physiological direction right-to-left; by similarity)
- Sclerotinia sclerotiorum (strain ATCC 18683 / 1980 / Ss-1) (White mold) (Whetzelinia sclerotiorum): dus3, tRNA-dihydrouridine(47) synthase [NAD(P)(+)] (A7EKL8; physiological direction right-to-left; by similarity)
- Vanderwaltozyma polyspora (strain ATCC 22028 / DSM 70294 / BCRC 21397 / CBS 2163 / NBRC 10782 / NRRL Y-8283 / UCD 57-17) (Kluyveromyces polysporus): DUS3, tRNA-dihydrouridine(47) synthase [NAD(P)(+)] (A7TQ73; physiological direction right-to-left; by similarity)
- Xenopus laevis (African clawed frog): dus3l, tRNA-dihydrouridine(47) synthase [NAD(P)(+)]-like (Q7ZWS1; physiological direction right-to-left; by similarity)
- Xenopus tropicalis (Western clawed frog) (Silurana tropicalis): dus3l, tRNA-dihydrouridine(47) synthase [NAD(P)(+)]-like (Q28BT8; physiological direction right-to-left; by similarity)
- Yarrowia lipolytica (strain CLIB 122 / E 150) (Yeast) (Candida lipolytica): DUS3, tRNA-dihydrouridine(47) synthase [NAD(P)(+)] (Q6C4K3; physiological direction right-to-left; by similarity)

Literature: PMID:34556860, PMID:34798057
